Epithelial–Mesenchymal Transition by Synergy between Transforming Growth FactorB and Growth Factors in Cancer Progression
Epithelial–Mesenchymal Transition by Synergy between Transforming Growth Factor-β and Growth Factors in Cancer Progression. Masao Saitoh. Diagnostics (Basel). 2022 Sep;12(9):2127. PMC9497767, F4

ZEB family proteins are sustained by dual positive feedback loops. Activated ERK1/2 pathways increase expression of both ZEB1/2 and hyaluronan. ZEB1/2 then downregulate ESRP1/2, resulting in expression of FGFRs-IIIc and CD44s isoforms. FGF2/4, abundant in stromal tissues, and hyaluronan bind FGFRsIIIc receptors and CD44s, respectively, and then provoke the ERK signaling pathway to maintain ZEB1/2 at high levels.

Candidate Homo sapiens genes, from OCR of the figure and alias matching: CD44, FGF2, FGF4, ESRP2, ESRP1, ZEB2, ZEB1
